tris(2-ethylhexyl)phosphate
Homo sapiens, Comparative Toxicogenomics Database, MeSH C049232

Tris(2-ethylhexyl)phosphate results in increased expression of mRNA:
- CPT1A, CPT2, SREBF1 (PMID 30966736)

Tris(2-ethylhexyl)phosphate results in decreased activity of protein:
- ESR1 (PMID 24844797)
- NR3C1 (PMID 24051214)

Tris(2-ethylhexyl)phosphate results in decreased expression of mRNA:
- DGAT1 (PMID 30966736)

Tris(2-ethylhexyl)phosphate results in increased activity of protein:
- NR1I2 (PMID 24051214)

Tris(2-ethylhexyl)phosphate binds to gene:
- TP53 (PMID 25510514)

Interactions in context:
- tris(2-ethylhexyl)phosphate binds to and results in decreased activity of ESR1 protein (PMID 23398518)
- tris(2-ethylhexyl)phosphate binds to and results in decreased activity of NR3C1 protein (PMID 23398518)
